Pyridoxine 5'-phosphate biosynthesis in Stutzerimonas stutzeri (Pseudomonas stutzeri)

Class: Cofactor biosynthesis

Sub-pathway: pyridoxine 5'-phosphate from D-erythrose 4-phosphate
Step 3 of 5: Phosphoserine aminotransferase, gene serC, UniProt Q9RI02, EC 2.6.1.52
  O-phospho-L-serine + 2-oxoglutarate = 3-phosphooxypyruvate + L-glutamate [RHEA:14329]
  4-(phosphooxy)-L-threonine + 2-oxoglutarate = (R)-3-hydroxy-2-oxo-4-phosphooxybutanoate + L-glutamate [RHEA:16573]
  Cofactors: pyridoxal 5'-phosphate
  Location: Cytoplasm
  Evidence for the pathway: by sequence model
